MerR family transcriptional regulator, redox-sensitive transcriptional activator SoxR
KEGG ortholog K13639
Symbol: soxR

## Functional classification
  KEGG Orthology (KO) > Brite Hierarchies > Protein families: genetic information processing > Transcription factors
  Transcription factors > Prokaryotic type > Helix-turn-helix > MerR family

## Genes in model organisms
  Escherichia coli K-12 MG1655: soxR
  Pseudomonas aeruginosa PAO1: soxR

## Cross-references
  COG: COG0789

## References
  Kiley PJ and Beinert H. The role of Fe-S proteins in sensing and regulation in bacteria. Curr Opin Microbiol 6:181-5 (2003) doi:10.1016/S1369-5274(03)00039-0
